MNXR198378: reaction in the MetaNetX namespace

Reaction: S-adenosyl-L-homocysteine (MNXM1102167) + toxoflavin (MNXM87509) = 1-demethyltoxoflavin (MNXM1363719) + S-adenosyl-L-methionine (MNXM1363767)
Mass and charge balanced.
Compounds:
- S-adenosyl-L-homocysteine (MNXM1102167; chebi:57856), C14H20N6O5S, charge 0, SMILES NC1=NC=NC2=C1N=CN2[C@@H]1O[C@H](CSCC[C@H]([NH3+])C(=O)[O-])[C@@H](O)[C@H]1O
- toxoflavin (MNXM87509; chebi:80729), C7H7N5O2, charge 0, SMILES CN1N=CN=C2C(=O)N(C)C(=O)N=C21
- 1-demethyltoxoflavin (MNXM1363719; seedM:cpd35602), C6H4N5O2, charge -1, SMILES CN1C(=O)N=C2N=NC=NC2=C1[O-]
- S-adenosyl-L-methionine (MNXM1363767; chebi:59789), C15H23N6O5S, charge 1, SMILES C[S+](CC[C@H]([NH3+])C(=O)[O-])C[C@H]1O[C@@H](N2C=NC3=C2N=CN=C3N)[C@H](O)[C@@H]1O

The same reaction in each source database:
- ModelSEED rxn41553: S-Adenosyl-L-methionine + 1-demethyltoxoflavin = S-Adenosyl-homocysteine + H+ + Toxoflavine
